Isopentenyl diphosphate biosynthesis via DXP pathway in Yersinia pseudotuberculosis serotype O:3 (strain YPIII)

Class: Isoprenoid biosynthesis

Sub-pathway: isopentenyl diphosphate from 1-deoxy-D-xylulose 5-phosphate
Step 1 of 6: 1-deoxy-D-xylulose 5-phosphate reductoisomerase, gene dxr (YPK_1070), UniProt B1JQG4, EC 1.1.1.267
  1-deoxy-D-xylulose 5-phosphate + NADPH + H(+) => 2-C-methyl-D-erythritol 4-phosphate + NADP(+) [RHEA:13717]
  Cofactors: Mg(2+), Mn(2+)
  Evidence for the pathway: by sequence model
Step 2 of 6: 2-C-methyl-D-erythritol 4-phosphate cytidylyltransferase, gene ispD (YPK_3431), UniProt B1JJF8, EC 2.7.7.60
  2-C-methyl-D-erythritol 4-phosphate + CTP + H(+) = 4-CDP-2-C-methyl-D-erythritol + diphosphate [RHEA:13429]
  Function: Catalyzes the formation of 4-diphosphocytidyl-2-C-methyl-D-erythritol from CTP and 2-C-methyl-D-erythritol 4-phosphate (MEP).
  Evidence for the pathway: by sequence model
Step 3 of 6: 4-diphosphocytidyl-2-C-methyl-D-erythritol kinase, gene ispE (YPK_2182), UniProt B1JM88, EC 2.7.1.148
  4-CDP-2-C-methyl-D-erythritol + ATP = 4-CDP-2-C-methyl-D-erythritol 2-phosphate + ADP + H(+) [RHEA:18437]
  Function: Catalyzes the phosphorylation of the position 2 hydroxy group of 4-diphosphocytidyl-2C-methyl-D-erythritol.
  Evidence for the pathway: by sequence model
Step 4 of 6: 2-C-methyl-D-erythritol 2,4-cyclodiphosphate synthase, gene ispF (YPK_3430), UniProt B1JJF7, EC 4.6.1.12
  4-CDP-2-C-methyl-D-erythritol 2-phosphate = 2-C-methyl-D-erythritol 2,4-cyclic diphosphate + CMP [RHEA:23864]
  Cofactors: a divalent metal cation
  Function: Involved in the biosynthesis of isopentenyl diphosphate (IPP) and dimethylallyl diphosphate (DMAPP), two major building blocks of isoprenoid compounds. Catalyzes the conversion of 4-diphosphocytidyl-2-C-methyl-D-erythritol 2-phosphate (CDP-ME2P) to 2-C-methyl-D-erythritol 2,4-cyclodiphosphate (ME-CPP) with a corresponding release of cytidine 5-monophosphate (CMP).
  Evidence for the pathway: by sequence model
Step 5 of 6: 4-hydroxy-3-methylbut-2-en-1-yl diphosphate synthase (flavodoxin), gene ispG (YPK_1293), UniProt B1JS05, EC 1.17.7.3
  (2E)-4-hydroxy-3-methylbut-2-enyl diphosphate + oxidized [flavodoxin] + H2O + 2 H(+) = 2-C-methyl-D-erythritol 2,4-cyclic diphosphate + reduced [flavodoxin] [RHEA:43604]
  Cofactors: [4Fe-4S] cluster
  Function: Converts 2C-methyl-D-erythritol 2,4-cyclodiphosphate (ME-2,4cPP) into 1-hydroxy-2-methyl-2-(E)-butenyl 4-diphosphate.
  Evidence for the pathway: by sequence model
Step 6 of 6: 4-hydroxy-3-methylbut-2-enyl diphosphate reductase, gene ispH (YPK_3585), UniProt B1JKZ5, EC 1.17.7.4
  isopentenyl diphosphate + 2 oxidized [2Fe-2S]-[ferredoxin] + H2O = (2E)-4-hydroxy-3-methylbut-2-enyl diphosphate + 2 reduced [2Fe-2S]-[ferredoxin] + 2 H(+) [RHEA:24488]
  dimethylallyl diphosphate + 2 oxidized [2Fe-2S]-[ferredoxin] + H2O = (2E)-4-hydroxy-3-methylbut-2-enyl diphosphate + 2 reduced [2Fe-2S]-[ferredoxin] + 2 H(+) [RHEA:24825]
  Cofactors: [4Fe-4S] cluster
  Function: Catalyzes the conversion of 1-hydroxy-2-methyl-2-(E)-butenyl 4-diphosphate (HMBPP) into a mixture of isopentenyl diphosphate (IPP) and dimethylallyl diphosphate (DMAPP). Acts in the terminal step of the DOXP/MEP pathway for isoprenoid precursor biosynthesis.
  Evidence for the pathway: by sequence model
